One subsystem of Curated model of A. baumannii ATCC 19606 (BioModels MODEL2406250008), a genome-scale metabolic model of Acinetobacter baumannii ATCC 19606 = CIP 70.34 = JCM 6841: 1 reaction and 2 genes.

- External L-Glutamine [extracellular] + ATP [cytoplasm] -> L-Glutamine [cytoplasm] + ADP [cytoplasm] + Orthophosphate [cytoplasm]. L-Glutamine ABC transporter, encoded by PROKKA_03277 and PROKKA_03274.

Subsystem: GLN transport